Pathway: dTTP biosynthesis
Organism: Bacillus licheniformis

Class: Pyrimidine metabolism

Member: Thymidylate synthase, gene thyA, UniProt Q59212, EC 2.1.1.45
  dUMP + (6R)-5,10-methylene-5,6,7,8-tetrahydrofolate = 7,8-dihydrofolate + dTMP [RHEA:12104]
  Location: Cytoplasm
  Evidence for the pathway: by sequence model
